Text mining of the figure suggests these Homo sapiens genes: DDB1, PCNA, SKP1, RBX1
Text mining of the figure suggests these Mus musculus genes: Ddb1, Pcna, Crl1, Skp1, Rbx1

Caption: Schematic illustration of the various steps involved in the ubiquitin proteasome pathway and general architecture of the cullin 1 (CRL1) and cullin 4 (CRL4)-based E3 ubiquitin ligases. (A) Ubiquitin molecules (red circles) are covalently attached to the substrate in three consecutive steps. The last step of the reaction is mediated by the specific recognition of the substrate (light magenta), often tagged with a degradation signal, by an E3 ubiquitin ligase (blue) and the transfer of ubiquitin from the E2 ubiquitin-conjugating enzyme (blue) to the substrate. In many cases the degradation signal results in the phosphorylation of the substrate at a specific residues(s). Also shown in blue, is the E1 ubiquitin-activating enzyme involved in charging ubiquitin in the first step of the reaction. The polyubiquitylated protein substrate is directed to the 26S proteasome (light green) where it is degraded proteolytically. (B and C) The scaffold cullin 1 and cullin 4 (cullin 4A or cullin 4B) proteins (light blue) in complex with Rbx1 or Rbx2 small ring finger proteins (purple) form the catalytic core of CRL1 (also known as SCF) and CRL4 respectively. Rbx1/2 proteins recruit the ubiquitin-conjugating enzyme E2 (beige) to mediate the covalent attachment of ubiquitin (red) to the substrate (light green). Skp1 and Ddb1 (damage-specific DNA binding protein 1) (orange) are adaptor proteins for CRL1 and CRL4 respectively and function to bridge the cullin proteins with a number of substrate recognition factors (SRFs) (brown). For Ddb1, one β-propeller domain (BPB) interacts with cullin 4, whereas the two other β-propeller domains (BPA and BPC) make contacts with the SRFs. For CRL1, the SRF are collectively termed F-box proteins because they invariably contain the conserved F-box motif, whereas for CRL4 ubiquitin ligases, SRFs are collectively termed DCAFs (Ddb1 and cullin 4-associated factors). (C) A schematic of the CRL4Cdt2 E3 ligase showing the DCAF Cdt2 (brown) and its ability to recognize substrates only when they are bound to the trimeric PCNA ring (red) encircling DNA (blue helix).
Paper: CRL4Cdt2. Tarek Abbas, et al. Cell Cycle. 2011 Jan 15;10(2):241-249. PMC3025761, F1
Pathway figure: Schematic illustration of the various steps involved in the ubiquitin proteasome pathway and general architecture of the cullin 1 (CRL1) and cullin 4 (CRL4)-based E3 ubiquitin ligases
